Organism: Homo sapiens

Regulation collected from pathway and interaction resources:
RIGI (Antiviral innate immune response receptor RIG-I) activates (majority of sources) or inhibits [this gene product] [BioGRID, DIP, HINT, HPRD, InnateDB, IntAct, KEGG, KEGG-MEDICUS, Macrophage, SIGNOR, SPIKE, Wang; PMID 16177806, 20554965, 29263274, 33976430, 34544279, 37870297, 16585524, 17190814, 17709747, 18200010, 19164550, 20080758, 21844353, 26494172, 16127453, 16153868, 17020950, 18207245, 18948594, 18977754, 19036819, 19193793, 19881509, 20007272, 20406818, 21102435, 21419663, 21903422, 22301138, 22844514, 24478431, 25018021, 33372174, 35075101, 21200404, 23499489, 23843640, 16125763, 16301520, 16713980, 16785313, 19052324, 17145710]
IFIH1 (Interferon-induced helicase C domain-containing protein 1) activates (majority of sources) or inhibits [this gene product] [DeathDomain, HINT, InnateDB, IntAct, KEGG, KEGG-MEDICUS, Macrophage, SIGNOR, SPIKE, Wang; PMID 16127453, 17600090, 19416887, 21903422, 22301138, 33372174, 34644557, 23499489, 16125763, 16713980, 16785313, 17020950, 19052324, 16410796]
TBK1 (Serine/threonine-protein kinase TBK1) acts on [this gene product] [BioGRID, HINT, HPRD, InnateDB, IntAct, Macrophage, PhosphoPoint, PhosphoSite; PMID 21813773, 16153868, 21903422, 24643253, 25636800, 33110251, 33372174, 15210742, 15210743, 16127453, 16306936]
IKBKB (Inhibitor of nuclear factor kappa-B kinase subunit beta) acts on [this gene product] [HINT, InnateDB, Macrophage, PhosphoSite, SPIKE; PMID 16177806, 18207245, 21782231, 25636800, 21903422, 16153868, 17468758, 31461653, 17145710]
ABL1 (Tyrosine-protein kinase ABL1) activates [this gene product] [InnateDB, Lit-BM-17, PhosphoSite, REACH, SIGNOR, SPIKE; PMID 19914245, 22844514, 28141795, 34566944]
RNF5 (E3 ubiquitin-protein ligase RNF5) inhibits [this gene product] [HINT, InnateDB, SIGNOR; PMID 19285439, 20483786, 33577621]
ITCH (E3 ubiquitin-protein ligase Itchy homolog) inhibits [this gene product] [BioGRID, InnateDB, SIGNOR, SPIKE; PMID 27736772, 19881509]
PCBP2 (Poly(rC)-binding protein 2) inhibits [this gene product] [BioGRID, HINT, InnateDB, SIGNOR; PMID 25135833, 19881509]
DHX58 (ATP-dependent RNA helicase DHX58) inhibits [this gene product] [InnateDB, Macrophage; PMID 17020950]
ECSIT (Evolutionarily conserved signaling intermediate in Toll pathway, mitochondrial) activates [this gene product] [SIGNOR; PMID 22588174]
FAF1 (FAS-associated factor 1) inhibits [this gene product] [SIGNOR; PMID 30472208]
MAP3K7 (Mitogen-activated protein kinase kinase kinase 7) acts on [this gene product] [HPRD, InnateDB, PhosphoPoint; PMID 16153868]
NLRX1 (NLR family member X1) inhibits [this gene product] [InnateDB, KEGG, SIGNOR, Wang; PMID 18200010]
PLAAT4 (Phospholipase A and acyltransferase 4) activates [this gene product] [BioGRID, KEGG; PMID 19734229]
PRKACA (cAMP-dependent protein kinase catalytic subunit alpha) inhibits [this gene product] [SIGNOR; PMID 28934360]
RNF125 (E3 ubiquitin-protein ligase RNF125) acts on [this gene product] [InnateDB, Macrophage; PMID 17460044]
TRIM25 (E3 ubiquitin/ISG15 ligase TRIM25) inhibits [this gene product] [SIGNOR; PMID 22626058]
Signalling regulators without a cited paper, each inhibits [this gene product]: NLRP14 [KEGG]
Signalling regulators without a cited paper, each activates [this gene product]: NOD2, ZNFX1 [KEGG]
IRF3 (Interferon regulatory factor 3) induces transcription of [this gene product] [TRRUST, DoRothEA confidence D; PMID 18207245]
Phosphorylation at Tyr9 by ABL1 [PhosphoSite, REACH; PMID 34566944]
Polyubiquitination at Lys10 by TRIM25 [SIGNOR; PMID 22626058]
Phosphorylation at Tyr30 by ABL1 [PhosphoSite, REACH; PMID 34566944]
Phosphorylation at Tyr71 by ABL1 [PhosphoSite, REACH; PMID 34566944]
Ubiquitination at Lys362 by RNF5 [SIGNOR; PMID 20483786]
Ubiquitination at Lys371 by ITCH [SIGNOR; PMID 19881509]
Ubiquitination at Lys420 by ITCH [SIGNOR; PMID 19881509]
Phosphorylation at Ser442 by TBK1 [PhosphoSite]; IKBKB [PhosphoSite]
Ubiquitination at Lys461 by RNF5 [SIGNOR; PMID 20483786]
Binding partners, no direction known: ATG12 [DIP, InnateDB, Wang; PMID 17709747]; ATG5 [DIP, InnateDB, IntAct, Wang; PMID 17709747]; CHUK [HINT, InnateDB, Macrophage, SPIKE; PMID 16177806, 18550535, 16153868, 17468758, 17145710]; CYLD [HINT, InnateDB, SPIKE; PMID 18467330, 18636086]; DDX3X [HINT, InnateDB; PMID 20127681, 27980081]; FADD [HINT, InnateDB; PMID 16127453, 18207245]; [this gene product] [BioGRID, HINT, InnateDB; PMID 28934360, 19036819, 19193783, 25018021, 26221961, 26385923, 26733681, 33110251, 34644557, 34880843, 24379373]; MFN1 [HINT, InnateDB, KEGG; PMID 20019757, 20661427]; MFN2 [BioGRID, HINT, InnateDB; PMID 20661427, 19690333]; PLK1 [HINT, InnateDB; PMID 19546225, 30267576, 33961781]; RIPK1 [HINT, InnateDB; PMID 18207245, 21419663]; TANK [InnateDB, Macrophage; PMID 17327220]; TICAM1 [HPRD, InnateDB; PMID 16153868]; TRADD [InnateDB, KEGG, Wang; PMID 18439848]; TRAF2 [HINT, HuRI, InnateDB, IntAct, KEGG, Wang; PMID 16153868, 18207245, 19546225, 21903422, 30561431, 23951545, 32296183]; TRAF5 [InnateDB, Lit-BM-17; PMID 20161788, 26221961]; TRAF6 [BioGRID, ELM, HINT, HPRD, InnateDB, IntAct, KEGG, Lit-BM-17, Wang; PMID 38572974, 16153868, 26385923, 18207245, 19479062, 19546225, 20080758, 21903422, 22844514, 22908223, 23545497, 26221961]

Intercellular roles and location: intracellular, transmembrane, transmembrane predicted
SIGNOR pathways: COVID-19 Causal Network; Innate Immune Response; SARS-CoV INNATE RESPONSE TO dsRNA; SARS-CoV STRESS GRANULES
NetPath pathways: Thymic stromal lymphopoietin (TSLP)

Target: MAVS
Identifier: Q7Z434
Protein name: Mitochondrial antiviral-signaling protein